Compound: Juliflorine
KEGG compound C10154

Properties
* Formula: C40H75N3O2
* Exact mass: 629.5859
* Mol weight: 630.04

Cross-references
* CAS: 76202-00-1
* PubChem: 12340
* ChEBI: 6092
* KNApSAcK: C00002049
* J-GLOBAL: J10.557K
